Inosine
Canis lupus familiaris, Comparative Toxicogenomics Database, MeSH D007288

Effects on cell and tissue processes:
- Inosine inhibits the reaction [favipiravir results in increased negative regulation of viral process], in Madin Darby Canine Kidney Cells (PMID 15728892)
